beta-D-GalNAc-(1->4)-alpha-L-Rha-(1->3)-alpha-D-GlcNAc-PP-undecaprenol (cpd47309) in ModelSEED biochemistry

formula C77H126N2O21P2, charge -2, mass 1477.791; SMILES CC(=O)N[C@H]1[C@H](O[C@@H]2[C@@H](O)[C@@H](O)[C@H](O[C@H]3[C@H](O)[C@@H](CO)O[C@H](OP(=O)([O-])OP(=O)([O-])OC/C=C(/C)CC/C=C(/C)CC/C=C(/C)CC/C=C(/C)CC/C=C(/C)CC/C=C(/C)CC/C=C(/C)CC/C=C(/C)CC/C=C(\C)CC/C=C(\C)CCC=C(C)C)[C@@H]3NC(C)=O)O[C@H]2C)O[C@H](CO)[C@H](O)[C@@H]1O; InChIKey HEAUIDKMNWGNFQ-VFEVQIGWSA-L

Synonyms: N-acetyl-beta-D-galactosaminyl-(1->4)-alpha-L-rhamnopyranosyl-(1->3)-N-acetyl-alpha-D-glucosaminyl-diphospho-ditrans,octacis-undecaprenol

MetaCyc CPD-23837

Formed in:
- UDP-GalNAc + alpha-L-Rha-(1->3)-alpha-D-GlcNAc-PP-Und <=> UDP + H+ + beta-D-GalNAc-(1->4)-alpha-L-Rha-(1->3)-alpha-D-GlcNAc-PP-undecaprenol (rxn59477)
Consumed in:
- UDP-D-galacto-1,4-furanose + beta-D-GalNAc-(1->4)-alpha-L-Rha-(1->3)-alpha-D-GlcNAc-PP-undecaprenol <=> UDP + H+ + alpha-D-Galf-(1->4)-beta-D-GalNAc-(1->4)-alpha-L-Rha-(1->3)-GlcNAc-PP-undecaprenol (rxn60242)